Relations of Homo sapiens MPDU1 in Comparative Toxicogenomics Database, through Pathway Commons

MPDU1 is affected by 2,3,7,8-tetrachlorodibenzodioxine [PMID 21570461, 22574217]; Arsenic Trioxide [PMID 15894607]; T-2 toxin [PMID 31863870]; all-trans-retinoic acid [PMID 15894607]; aristolochic acid A [PMID 33212167]; atrazine [PMID 22378314]; benzo[a]pyrene [PMID 20106945, 27901495]; bisphenol A [PMID 31601247]; cyclosporin A [PMID 25562108]; doxorubicin [PMID 29803840]; entinostat [PMID 27188386]; fulvestrant [PMID 31601247]; ivermectin [PMID 32959892]; lead(0) [PMID 28903495]; ochratoxin A [PMID 19287073]; sarin [PMID 19522546]; sunitinib [PMID 31533062]; urethane [PMID 28818685]; valproic acid [PMID 21427059, 23179753, 25979313, 28001369, 29154799]; zoledronic acid [PMID 20977926].